Organism: Homo sapiens
Source: CORUM
Cell line: muscle
Purification: two hybrid; coimmunoprecipitation; pull down
Reference: PMID 15571722

Subunits (1):
- MYOM1 (myomesin 1): Myomesin-1; 2 copies

Complex: MYOM1 homodimer
Functions: muscle organ development
